A KEGG ortholog group

## Functional classification
  KEGG Orthology (KO) > Not Included in Pathway or Brite > Poorly characterized > Function unknown

This ortholog is uncharacterized protein.
KEGG ortholog K09977

## Genes in model organisms
  Pseudomonas aeruginosa PAO1: PA3089

## Cross-references
  COG: COG3782
